PCDHGA8 protein (gene PCDHGA8, UniProt A5PKJ8, BMDBP02821)

Organism: Bos taurus
Type: enzyme
General function: Involved in calcium ion binding

Associated metabolites
Calcium